Relations of Homo sapiens VAMP3 in PANTHER, through Pathway Commons
The pairs below are inferred automatically from reactions and complexes. Any citations are for those, not for the pair itself.

VAMP3 catalyses a step that follows the step catalysed by SLC18A1; SLC18A2.
VAMP3 catalyses a step that precedes the step catalysed by ACHE; BCHE; SLC6A4.